# Propiram fumarate (USAN)
KEGG drug D05631
Also called: Dirame (TN)

Properties
- Formula: C16H25N3O. C4H4O4
- Exact mass: 391.2107
- Mol weight: 391.46

Efficacy
- Analgesic

Targets
- OPRM1

Pathways of the targets
- Neuroactive ligand-receptor interaction (hsa04080)

Classification
- Target-based classification of drugs > G Protein-coupled receptors > Rhodopsin family > Opioid > OPRM1
- Narcotics and psychotropics in Japan [br08308.html] > Narcotics by Cabinet Order Article 1 (163 substances)

Comment
- non-opioid analgesic

Cross-references
- CAS: 13717-04-9
- PubChem: 47207293
- LigandBox: D05631
- NIKKAJI: J280.757B
